MNXR177388: RXN-9063.c

Reaction: 4'-hydroxy-rot-2'-enonate = Amorphigenin
Not balanced or not checked.
Compounds:
- 4'-hydroxy-rot-2'-enonate (MNXM10137; metacycM:CPD-9535), C23H23O7, charge -1, SMILES COC1=CC2=C(C=C1OC)[C@@H]1C(=O)C3=CC=C([O-])C(C/C=C(\C)CO)=C3O[C@@H]1CO2
- Amorphigenin (MNXM740683; chebi:183897), C23H22O7, charge 0, SMILES C=C(CO)[C@H]1CC2=C3O[C@@H]4COC5=C(C=C(OC)C(OC)=C5)[C@@H]4C(=O)C3=CC=C2O1

The same reaction in each source database:
- ModelSEED rxn25340 (RXN-9063.c): 4'-hydroxy-rot-2'-enonate = 2 H+ + 3'-hydroxyrotenone
